Nrf2-Activating Bioactive Peptides Exert Anti-Inflammatory Activity through Inhibition of the NFKB Pathway
Nrf2-Activating Bioactive Peptides Exert Anti-Inflammatory Activity through Inhibition of the NF-κB Pathway. Federica Tonolo, et al. Int J Mol Sci. 2022 Apr;23(8):4382. PMC9032749, F7

Schematic representation of the molecular mechanism of the antioxidant bioactive peptides, exerting anti-inflammatory effects by inhibiting the NF-κB pathway. Keap1: Kelch-like ECH-associated protein 1; Nrf2: nuclear factor erythroid 2-related factor 2; NF-κB: nuclear factor kappa-light-chain-enhancer of activated B cells; IκB: inhibitor of nuclear factor kappa B; ARE: antioxidant response element; κBRE: κB response element; HO-1: heme oxygenase-1.

Candidate Homo sapiens genes, from OCR of the figure and alias matching: HMOX1, IL1RN, IL6R, KEAP1, GABPA, NFE2L2, NFKB1, IL6, IL1B, TNF
